Reaction: (24S)-hydroxycholesterol + H(+) + O2 + NADPH = (24S)-7alpha-dihydroxycholesterol + NADP(+) + H2O
Mass and charge balanced.
Compounds:
- (24S)-hydroxycholesterol (MNXM1103818; chebi:34310), C27H46O2, charge 0, SMILES CC(C)[C@@H](O)CC[C@@H](C)[C@H]1CC[C@H]2[C@@H]3CC=C4C[C@@H](O)CC[C@]4(C)[C@H]3CC[C@]12C
- H(+) (MNXM1; mnx:PROTON), H, charge 1, SMILES [H+]
- O2 (MNXM735438; chebi:15379), O2, charge 0, SMILES O=O
- NADPH (MNXM738702; chebi:57783), C21H26N7O17P3, charge -4, SMILES NC(=O)C1=CN([C@@H]2O[C@H](COP(=O)([O-])OP(=O)([O-])OC[C@H]3O[C@@H](N4C=NC5=C4N=CN=C5N)[C@H](OP(=O)([O-])[O-])[C@@H]3O)[C@@H](O)[C@H]2O)C=CC1
- (24S)-7alpha-dihydroxycholesterol (MNXM1104855; chebi:37640), C27H46O3, charge 0, SMILES CC(C)[C@@H](O)CC[C@@H](C)[C@H]1CC[C@H]2[C@@H]3[C@H](O)C=C4C[C@@H](O)CC[C@]4(C)[C@H]3CC[C@]12C
- NADP(+) (MNXM5; chebi:58349), C21H25N7O17P3, charge -3, SMILES NC(=O)C1=CC=C[N+]([C@@H]2O[C@H](COP(=O)([O-])OP(=O)([O-])OC[C@H]3O[C@@H](N4C=NC5=C4N=CN=C5N)[C@H](OP(=O)([O-])[O-])[C@@H]3O)[C@@H](O)[C@H]2O)=C1
- H2O (WATER; mnx:WATER), H2O, charge 0, SMILES [H]O[H]

The same reaction in each source database:
- BiGG: H2O H2O + Nicotinamide adenine dinucleotide phosphate + 7-alpha,24(S)-Dihydroxycholesterol = H+ + Nicotinamide adenine dinucleotide phosphate - reduced + O2 O2 + 24-Hydroxycholesterol
- ModelSEED: NADPH + O2 + H+ + Cerebrosterol = H2O + NADP + (24S)-Cholest-5-ene-3beta,7alpha,24-triol
- VMH: O2 + h + Nicotinamide adenine dinucleotide phosphate - reduced + (24S)-24-hydroxycholesterol => Water + Nicotinamide adenine dinucleotide phosphate + (24S)-7alpha,24-dihydroxycholesterol

Names: 24-Hydroxycholesterol 7Alpha-Hydroxylase; Oxysterol 7-alpha-hydroxylase; 24-Hydroxycholesterol,NADPH:oxygen oxidoreductase(7alpha-hydroxylating); (24S)-cholest-5-ene-3beta,24-diol,NADPH:oxygen; R07208; oxidoreductase(7alpha-hydroxylating)
EC numbers: 1.14.13.99 (Transferred entry: 1.14.14.26)
Source identifiers: BiGG HMR_1737, BiGG P45039A1r, ModelSEED rxn04987, VMH HMR_1737, VMH P45039A1r
MetaNetX MNXR189766
